Organism: Streptococcus pneumoniae (strain ATCC BAA-255 / R6)
Category: Metabolite Pathway / Drug Action

## Description
Ceftriaxone is a broad-spectrum cephalosporin antibiotic used for the treatment of bacterial infections in various locations, such as in the respiratory tract, skin, soft tissue, and urinary tract. Ceftriaxone is a broad-spectrum third-generation cephalosporin antibiotic. It has a very long half-life compared to other cephalosporins and is high penetrable into the meninges, eyes, and inner ear. Organisms that are generally susceptible to ceftriaxone include S. pneumoniae, S. pyogenes (group A beta-hemolytic streptococci), coagulase-negative staphylococci, Some Enterobacter spp, H. influenzae, N. gonorrhoeae, P. mirabilis, E. coli, Klebsiella spp, M. catarrhalis, B. burgdorferi, and some oral anaerobes. Ceftriaxone is only given as an injection, either intramuscularly or intravenously. Ceftriaxone is less than 1% bioavailable if given orally. Ceftriaxone inhibits penicillin binding proteins. Penicillin binding proteins are responsible for glycosyltransferase and transpeptidase reactions that lead to cross-linking of D-alanine and D-aspartic acid in bacterial cell walls. Inhibition of this protein leads to upregulation of autolytic enzymes and inhibition of cell wall synthesis. Ceftriaxone eventually leads to cell death.

## Genes in the diagram
penA

## Compounds and other labels in the diagram
Ceftriaxone; D-Alanine; D-Aspartic acid; Penicillin; Peptide; Protein

## References
PMID 31751071, PMID 31855361, PMID 33125081

Pathway: Ceftriaxone Action Pathway (SMP0125318, PW126864)